MNXR132035: [heparan sulfate]-glucosamine N-sulfotransferase

Reaction: adenosine 3',5'-bisphosphate (MNXM1103458) + N-Sulfoheparan sulfate (MNXM168609) = 3'-phosphoadenylyl sulfate (MNXM1104555) + Heparin (MNXM727240)
Not balanced or not checked.
Compounds:
- adenosine 3',5'-bisphosphate (MNXM1103458; chebi:58343), C10H11N5O10P2, charge -4, SMILES NC1=NC=NC2=C1N=CN2[C@@H]1O[C@H](COP(=O)([O-])[O-])[C@@H](OP(=O)([O-])[O-])[C@H]1O
- N-Sulfoheparan sulfate (MNXM168609; sabiorkM:28805)
- 3'-phosphoadenylyl sulfate (MNXM1104555; chebi:58339), C10H11N5O13P2S, charge -4, SMILES NC1=NC=NC2=C1N=CN2[C@@H]1O[C@H](COP(=O)([O-])OS(=O)(=O)[O-])[C@@H](OP(=O)([O-])[O-])[C@H]1O
- Heparin (MNXM727240; sabiorkM:5060), C26H40N2O36S5*2, charge 0, SMILES [*]O[C@H]1[C@H](O)[C@@H](OS(=O)(=O)O)[C@H](O[C@H]2[C@H](OS(=O)(=O)O)[C@@H](NS(=O)(=O)O)[C@@H](O[C@H]3[C@H](O)[C@@H](OS(=O)(=O)O)[C@H](O[C@H]4[C@H](O)[C@@H](NC(C)=O)C([*])O[C@@H]4COS(=O)(=O)O)O[C@@H]3C(=O)O)O[C@@H]2CO)O[C@H]1C(=O)O
EC numbers: 2.8.2.8 ([heparan sulfate]-glucosamine N-sulfotransferase)

The same reaction in each source database:
- SABIO-RK 13424: 3'-Phosphoadenylyl sulfate + Heparan sulfate = Adenosine 3',5'-bisphosphate + N-Sulfoheparan sulfate
